EC 1.14.13.233: 4-hydroxy-6-methylpretetramide 12a-monooxygenase (BRENDA)
Reaction: 4-hydroxy-6-methylpretetramide + NADPH + H+ + O2 = 4-de(dimethylamino)-4-oxoanhydrotetracycline + NADP+ + H2O
Class: Oxidoreductases > Acting on paired donors, with incorporation or reduction of molecular oxygen > With NADH or NADPH as one donor, and incorporation of one atom of oxygen into the other donor
Synonyms: oxyL
KEGG pathways: Biosynthesis of secondary metabolites; Biosynthesis of type II polyketide products
MetaCyc pathways: tetracycline and oxytetracycline biosynthesis

Protein in Streptomyces rimosus: oxyL (Q3S8Q4) (bifunctional enzyme, hydroxylates 6-methylpretetramide at both the C-12a and C-4 positions, i.e. reactions of EC 1.14.13.232 and EC 1.14.1.3.233) [Wang 2009, Zhang 2008]
Natural substrates and products in Streptomyces rimosus: 4-hydroxy-6-methylpretetramide + NADPH + H+ + O2 -> 4-de(dimethylamino)-4-oxoanhydrotetracycline + NADP+ + H2O [Wang 2009, Zhang 2008]
Cofactors in Streptomyces rimosus: FAD [Wang 2009]; NADPH [Zhang 2008]
Function in Streptomyces rimosus: physiological function (a gene disruption mutant reveals the complete disappearance of oxytetracycline, with the concomitant appearance of a predominant glycoside metabolite derived from 4-hydroxy-6-methylpretetramid) [Wang 2009]; physiological function (OxyL is a NADPH-dependent dioxygenase that hydroxylates 6-methylpretetramide at both C12a and C4 positions) [Zhang 2008]
Cloning in Streptomyces rimosus: expression in Escherichia coli [Zhang 2008]
Names used in Streptomyces rimosus: oxyL [Wang 2009, Zhang 2008]

Protein in Streptomyces rimosus ATCC 10970: oxyL (Q3S8Q4) (bifunctional enzyme, hydroxylates 6-methylpretetramide at both the C-12a and C-4 positions, i.e. reactions of EC 1.14.13.232 and EC 1.14.1.3.233) [Wang 2009, Zhang 2008]
Natural substrates and products in Streptomyces rimosus ATCC 10970: 4-hydroxy-6-methylpretetramide + NADPH + H+ + O2 -> 4-de(dimethylamino)-4-oxoanhydrotetracycline + NADP+ + H2O [Wang 2009, Zhang 2008]

References:
[Wang 2009] Wang, P.; Zhang, W.; Zhan, J.; Tang, Y. Identification of oxyE as an ancillary oxygenase during tetracycline biosynthesis (2009), ChemBioChem, 10, 1544-1550.
[Zhang 2008] Zhang, W.; Watanabe, K.; Cai, X.; Jung, M.; Tang, Y.; Zhan, J. Identifying the minimal enzymes required for anhydrotetracycline biosynthesis (2008), J. Am. Chem. Soc., 130, 6068-6069.